Glycolysis/Gluconeogenesis in Escherichia coli APEC O1
Subsystem of iAPECO1_1312, a genome-scale metabolic model of Escherichia coli APEC O1. It holds 22 reactions and 32 genes.

1. Enolase, EC 4.2.1.11
   D-Glycerate 2-phosphate <-> H2O + Phosphoenolpyruvate  (cytosol)
   Genes: APECO1_RS15770

2. Pyruvate kinase, EC 2.7.1.40
   ADP + H+ + Phosphoenolpyruvate -> ATP + Pyruvate  (cytosol)
   Genes: APECO1_RS09935 or APECO1_RS09000

3. Pyruvate dehydrogenase, EC 1.8.1.4, 1.2.1.51, 1.2.4.1, 2.3.1.12
   CoA + NAD+ + Pyruvate -> Acetyl-CoA + CO2 + NADH  (cytosol)
   Genes: APECO1_RS00630 and aceF and APECO1_RS00640

4. Phosphoenolpyruvate synthase, EC 2.7.9.2
   ATP + H2O + Pyruvate -> AMP + 2 H+ + Phosphoenolpyruvate + Phosphate  (cytosol)
   Genes: APECO1_RS09135

5. Glucose-1-phosphatase, EC 3.1.3.10
   D-Glucose 1-phosphate + H2O -> D-Glucose + Phosphate  (periplasm)
   Genes: APECO1_RS05065

6. Phosphoglycerate mutase, EC 5.4.2.1, 5.4.2.11, 5.4.2.12
   D-Glycerate 2-phosphate <-> 3-Phospho-D-glycerate  (cytosol)
   Genes: APECO1_RS20670 or APECO1_RS25630 or gpmA

7. Phosphoglycerate kinase, EC 2.7.2.3
   3-Phospho-D-glycerate + ATP <-> 3-Phospho-D-glyceroyl phosphate + ADP  (cytosol)
   Genes: APECO1_RS16565

8. Glyceraldehyde-3-phosphate dehydrogenase, EC 1.2.1.12, 1.2.1.59
   Glyceraldehyde 3-phosphate + NAD+ + Phosphate <-> 3-Phospho-D-glyceroyl phosphate + H+ + NADH  (cytosol)
   Genes: APECO1_RS09530

9. Fructose 6-phosphate aldolase, EC 4.1.2
   D-Fructose 6-phosphate <-> Dihydroxyacetone + Glyceraldehyde 3-phosphate  (cytosol)
   Genes: APECO1_RS04005 or APECO1_RS22525

10. Fructose-bisphosphate aldolase, EC 4.1.2.13
   D-Fructose 1,6-bisphosphate <-> Dihydroxyacetone phosphate + Glyceraldehyde 3-phosphate  (cytosol)
   Genes: APECO1_RS11745 or APECO1_RS09500 or APECO1_RS16560

11. Triose-phosphate isomerase, EC 5.3.1.1
   Dihydroxyacetone phosphate <-> Glyceraldehyde 3-phosphate  (cytosol)
   Genes: APECO1_RS22360

12. Fructose-bisphosphatase, EC 3.1.3.11
   D-Fructose 1,6-bisphosphate + H2O -> D-Fructose 6-phosphate + Phosphate  (cytosol)
   Genes: APECO1_RS22390 or APECO1_RS24585 or yggF

13. Phosphofructokinase, EC 2.7.1.11
   ATP + D-Fructose 6-phosphate -> ADP + D-Fructose 1,6-bisphosphate + H+  (cytosol)
   Genes: APECO1_RS22340 or APECO1_RS09245

14. Glucose-6-phosphate isomerase, EC 5.3.1.9
   D-Glucose 6-phosphate <-> D-Fructose 6-phosphate  (cytosol)
   Genes: APECO1_RS22980

15. Glucose-6-phosphate phosphatase, EC 3.1.3.9, 3.1.3.58
   D-Glucose 6-phosphate + H2O -> D-Glucose + Phosphate  (cytosol)
   Genes: APECO1_RS03990

16. Hexokinase (D-glucose:ATP), EC 2.7.1.1, 2.7.1.2
   ATP + D-Glucose -> ADP + D-Glucose 6-phosphate + H+  (cytosol)
   Genes: APECO1_RS13460

17. Glycogen synthase (ADPGlc), EC 2.4.1.21
   ADPglucose -> ADP + Glycogen + H+  (cytosol)
   Genes: APECO1_RS19645

18. 1,4-alpha-glucan branching enzyme (glycogen -> bglycogen), EC 2.4.1.18
   Glycogen -> Branching glycogen  (cytosol)
   Genes: APECO1_RS19660

19. Glycogen phosphorylase, EC 2.4.1.1
   Branching glycogen + Phosphate -> D-Glucose 1-phosphate  (cytosol)
   Genes: APECO1_RS19545

20. Glucose-1-phosphate adenylyltransferase, EC 2.7.7.27
   ATP + D-Glucose 1-phosphate + H+ -> ADPglucose + Diphosphate  (cytosol)
   Genes: APECO1_RS19650

21. Glycogen debranching enzyme (bglycogen -> glycogen), EC 2.4.1.18
   Branching glycogen -> Glycogen  (cytosol)
   Genes: APECO1_RS19655

22. Glycogen phosphorylase
   Glycogen + Phosphate -> D-Glucose 1-phosphate  (cytosol)
   Genes: APECO1_RS19545